Protein: Oprk1 (opioid receptor, kappa 1)
Species: Rattus norvegicus
Database: PhosphoSitePlus regulatory sites
Protein type: GPCR, family 1; Membrane protein, integral; Membrane protein, multi-pass; Receptor, GPCR
UniProt: P34975

Modified sites with a known effect (3):
- Y87 phosphorylation: VMFVIIRyTKMKTAT | domain 7tm_1 | function: activity, induced | note: potentiation for KIR3 activation | PMID 10995763
- Y157 phosphorylation: TMMSVDRyIAVCHPV | domain 7tm_1 | function: activity, induced | note: potentiation for KIR3 activation | PMID 10995763
- S369 phosphorylation: NTVQDPAsMRDVGGM | function: activity, induced; receptor desensitization, altered; receptor internalization, altered; phosphorylation | process: signaling pathway regulation | note: ROS generation through activating JNK-PRDX6 pathway; induces phosphorylation of ERK1/2 and p38MAPK, induces KOR/ p38MAPK signaling | PMID 12815037; 21370032; 31575661
